MNXR151855: R04895

Reaction: (4S)-4-hydroxy-2-oxoheptanedioate = (2Z,4Z)-2-hydroxyhepta-2,4-diene-1,7-dioate + H2O
Mass and charge balanced.
Compounds:
- (4S)-4-hydroxy-2-oxoheptanedioate (MNXM1371234; chebi:87522), C7H8O6, charge -2, SMILES O=C([O-])CC[C@H](O)CC(=O)C(=O)[O-]
- (2Z,4Z)-2-hydroxyhepta-2,4-diene-1,7-dioate (MNXM727975; chebi:87504), C7H6O5, charge -2, SMILES O=C([O-])C/C=C\C=C(/O)C(=O)[O-]
- H2O (WATER; mnx:WATER), H2O, charge 0, SMILES [H]O[H]
EC numbers: 4.2.1.-

The same reaction in each source database:
- ModelSEED rxn03347 (R04895; 2-Hydroxyhepta-2,4-dienedioate hydrolyase): H2O + 2-Hydroxyhepta-2,4-dienedioate = 4-Hydroxy-2-ketopimelate
- ModelSEED rxn04706 (2,4-dihydroxyhept-2-enedioate hydro-lyase; R06897): H2O + 2-Hydroxyhepta-2,4-dienedioate = 2,4-Dihydroxyhept-2-enedioate
